RPA3 (replication protein A3, 14kDa)
Signalling relations curated in SPIKE. Organism: Homo sapiens.

- Member of: BLM complex (complex); DNA Replication Factor A (complex); RPA (complex)
- Interacts with: PKIG (Y2H) [PMID 17145710, 17353931]; ERCC6L (IP) [PMID 17353931]; CNBP (Y2H) [PMID 17145710, 17353931]; TIMM13 (Y2H) [PMID 17145710, 17353931]; TFE3 (Y2H) [PMID 17145710, 17353931]; TRAF6 (Y2H) [PMID 17145710]; PAK5 (Y2H) [PMID 17145710, 17353931]; BLM (Y2H) [PMID 17145710]; CTNNBIP1 (Y2H) [PMID 17145710, 17353931]; MCM2 (IP) [PMID 16189514]; RPA2 (IP) [PMID 15965237, 16189514]; VHL (Y2H) [PMID 17145710, 17353931]; MRFAP1 (Y2H) [PMID 17145710]; RPA1 (Y2H) [PMID 17145710]; TSC22D1 (Y2H) [PMID 17145710, 17353931]; EIF1B (Y2H) [PMID 17145710, 17353931]; HLA-B (Y2H) [PMID 17145710]; PARP3 (Y2H) [PMID 17145710, 17353931]